lap, like-AP180 (Drosophila melanogaster)

Lipid-related gene in the LIPID MAPS Proteome Database (LMP009011). Gene ID 40863. UniProt Q9VI75, B7Z0U7, E1JJ78.

Synonyms: AP180; BcDNA:GM10787; CG2520; dAP-3; Dmel\CG2520; EP(3)3060; EP3060; l(3)neo34; Lap; LAP; lap/AP180; sig
Map Location: 84D1-84D2
Function: Assembly protein recruiting clathrin and adaptor protein complex 2 (AP2) to cell membranes at sites of coated-pit formation and clathrin-vesicle assembly. May be required to determine the amount of membrane to be recycled, possibly by regulating the size of the clathrin cage. Involved in AP2-dependent clathrin-mediated endocytosis at the neuromuscular junction. {ECO:0000269 PubMed:9883738}.
Similarity: Belongs to the PICALM/SNAP91 family. {ECO:0000305}.
Similarity: Contains 1 ENTH (epsin N-terminal homology) domain. {ECO:0000255 PROSITE-ProRule:PRU00243}.
Subcellular Location: Membrane, clathrin-coated pit {ECO:0000269 PubMed:9883738}. Golgi apparatus {ECO:0000269 PubMed:9883738}. Cytoplasmic vesicle, clathrin-coated vesicle {ECO:0000269 PubMed:9883738}. Note=Colocalized with clathrin in the Golgi area.
Subunit: Binds clathrin and phosphatidylinositol 4,5-bisphosphate. {ECO:0000250}.
Tissue Specificity: In embryos, expression is seen in central and peripheral nervous systems (brain and ventral nerve cord) and Garland cells. Coexpressed with clathrin at presynaptic boutons of neuromuscular junctions. {ECO:0000269 PubMed:9883738}.
GO function: 1-phosphatidylinositol binding (ISS); clathrin binding (ISS)
GO process: clathrin coat assembly (IEA); neuron-neuron synaptic transmission (IMP); neurotransmitter secretion (NAS); phototaxis (IMP); positive regulation of clathrin-mediated endocytosis (IMP); receptor-mediated endocytosis (IDA); synaptic transmission (IMP); synaptic vesicle coating (TAS); synaptic vesicle endocytosis (IMP); synaptic vesicle transport (IMP)
GO component: clathrin coat (IEA); coated pit (IDA); Golgi apparatus (IEA); synaptic vesicle (TAS)
Domains: AP180 N-terminal homology (ANTH) domain; ENTH_VHS; Epsin-like_N; Phosphoinositide-binding clathrin adaptor, domain 2